Strongly expressed understudied proteins

Organism: Bacillus subtilis 168
Source: SubtiWiki functional category

Parent categories: Groups of genes

Sub-categories: Potential RNA/ Ribosome-binding proteins; Other highly expressed unknown proteins; Potential role in the control of metabolism; Potential regulatory elements

Genes and their functions:
- khpA (BSU_16000): unknown
- yabR (BSU_00630): unknown
- ylbN (BSU_15070): accumulation of 23S rRNA
- yqeY (BSU_25400): unknown
- yrzB (BSU_27380): unknown
- ytpR (BSU_29820): unknown
- yugI (BSU_31390): unknown
- rfaA : control of fatty acid biosynthesis
- rfaB (BSU_15830): unknown
- ypzE (BSU_23060): unknown
- yqzL (BSU_25289): unknown
- ytzK (BSU_29679): unknown
- oapB (BSU_01389): unknown
- yaaR (BSU_00300): unknown
- yfhC (BSU_08480): unknown
- yhaH (BSU_10000): unknown
- yhjA (BSU_10440): unknown
- yjcF (BSU_11840): unknown
- yjcH (BSU_11860): unknown
- ykaA (BSU_12850): unknown
- ykuJ (BSU_14100): unknown
- ykuK (BSU_14110): unknown
- ylmG (BSU_15400): unknown
- yneF (BSU_17910): unknown
- yocA (BSU_19130): unknown
- ypjP (BSU_21840): unknown
- yqgA (BSU_25050): unknown
- yqkB (BSU_23660): unknown
- yqxD (BSU_25230): unknown
- ytxH (BSU_29770): unknown
- yubF (BSU_31110): unknown
- yusG (BSU_32790): unknown
- yybN (BSU_40580): unknown
- yydD (BSU_40200): unknown
